S-adenosyl-L-methionine biosynthesis in Corynebacterium jeikeium (strain K411)

Class: Amino-acid biosynthesis

Sub-pathway: S-adenosyl-L-methionine from L-methionine
Step 1 of 1: S-adenosylmethionine synthase, gene metK (jk1016), UniProt Q4JVH7, EC 2.5.1.6
  L-methionine + ATP + H2O = S-adenosyl-L-methionine + phosphate + diphosphate [RHEA:21080]
  Cofactors: Mg(2+), K(+)
  Location: Cytoplasm
  Evidence for the pathway: by sequence model
